Pathway: biotin biosynthesis
Organism: Staphylococcus aureus (strain MRSA252)

Class: Cofactor biosynthesis

Sub-pathway: biotin from 7,8-diaminononanoate
Step 2 of 2: Biotin synthase, gene bioB (SAR2515), UniProt Q6GE08, EC 2.8.1.6
  (4R,5S)-dethiobiotin + (sulfur carrier)-SH + 2 reduced [2Fe-2S]-[ferredoxin] + 2 S-adenosyl-L-methionine = (sulfur carrier)-H + biotin + 2 5'-deoxyadenosine + 2 L-methionine + 2 oxidized [2Fe-2S]-[ferredoxin] [RHEA:22060]
  Cofactors: [4Fe-4S] cluster, [2Fe-2S] cluster
  Function: Catalyzes the conversion of dethiobiotin (DTB) to biotin by the insertion of a sulfur atom into dethiobiotin via a radical-based mechanism.
  Evidence for the pathway: by sequence model
